Relations of Homo sapiens CRYBB1 in Comparative Toxicogenomics Database, through Pathway Commons

CRYBB1 is affected by 2,2',4,4'-Tetrabromodiphenyl ether [PMID 23146750]; 2-palmitoylglycerol [PMID 37199045]; Arsenic [PMID 25304211]; aflatoxin B1 [PMID 27153756, 30157460]; amphotericin B [PMID 28534445]; benzo[a]pyrene [PMID 27901495]; carmustine [PMID 15980968]; ethylparaben [PMID 37690743]; niclosamide [PMID 36318118]; valproic acid [PMID 29154799].